Pathway figure: Proposed lipid synthesis pathway in the marine microalgae
Paper: Plastids of Marine Phytoplankton Produce Bioactive Pigments and Lipids. Parisa Heydarizadeh, et al. Mar Drugs. 2013 Sep;11(9):3425-3471. PMC3806458, Figure 2

Caption: Proposed lipid synthesis pathway in the marine microalgae. Role of chloroplast and endoplasmic reticulum compartments in lipid synthesis and location of omega-3 fatty acid incorporation [,,,,]. ACP, acyl carrier protein; BL, betaine lipid; DES, desaturase; DAG, diacylglycerol; DAGAT, diacylglycerol acyltransferase; DGDG, digalactosyldiacylglycerol; DHA, docosahexaenoic acid; ELO, elongase; EPA, eicosapentaenoic acid; FAS, fatty acid synthase; MGDG, monogalactosyldiacylglycerol; PL, phospholipid; TAG, triacylglycerol; Δ-Cx, unsaturated fatty acid.
